Pathway: glycolysis
Organism: Campylobacter jejuni (strain RM1221)

Class: Carbohydrate degradation

Sub-pathway: D-glyceraldehyde 3-phosphate from glycerone phosphate
Step 1 of 1: Triosephosphate isomerase, gene tpiA (CJE1588), UniProt Q5HT16, EC 5.3.1.1
  D-glyceraldehyde 3-phosphate = dihydroxyacetone phosphate [RHEA:18585]
  Location: Cytoplasm
  Function: Involved in the gluconeogenesis. Catalyzes stereospecifically the conversion of dihydroxyacetone phosphate (DHAP) to D-glyceraldehyde-3-phosphate (G3P).
  Evidence for the pathway: by sequence model

Sub-pathway: pyruvate from D-glyceraldehyde 3-phosphate
Step 2 of 5: Phosphoglycerate kinase, gene pgk (CJE1589), UniProt Q5HT15, EC 2.7.2.3
  (2R)-3-phosphoglycerate + ATP = (2R)-3-phospho-glyceroyl phosphate + ADP [RHEA:14801]
  Location: Cytoplasm
  Evidence for the pathway: by sequence model
Step 3 of 5: 2,3-bisphosphoglycerate-independent phosphoglycerate mutase, gene gpmI (CJE0484), UniProt Q5HW32, EC 5.4.2.12
  (2R)-2-phosphoglycerate = (2R)-3-phosphoglycerate [RHEA:15901]
  Cofactors: Mn(2+)
  Evidence for the pathway: by sequence model
Step 4 of 5: Enolase, gene eno (CJE1844), UniProt Q5HSC1, EC 4.2.1.11
  (2R)-2-phosphoglycerate = phosphoenolpyruvate + H2O [RHEA:10164]
  Cofactors: Mg(2+)
  Location: Cytoplasm. Secreted. Cell surface
  Evidence for the pathway: by sequence model
